sulofenur
Homo sapiens, Comparative Toxicogenomics Database, MeSH C058179

Effects on cell and tissue processes:
- [aristolochic acid I affects cellular metabolic process] which results in increased abundance of sulofenur, in Kidney, Cell Line (PMID 33212167)
